Pathway figure: Reduction of the Powerful Greenhouse Gas N2O in the South-Eastern Indian Ocean
Paper: Reduction of the Powerful Greenhouse Gas N2O in the South-Eastern Indian Ocean. Eric J. Raes, et al. PLoS One. 2016;11(1):e0145996. PMC4723335, F1
Candidate Homo sapiens genes, from OCR of the figure and alias matching: NOC2L, AR

Caption: The production of N2 through anammox is presented with green arrows. Arrow width indicates suggested pathway importance in the south-eastern Indian Ocean. Marker genes for the different steps of the nitrogen cycle are in italics. The nitrous oxide reductase gene (nosZ) is highlighted with a dashed blue circle. Heterotrophic denitrification (nir/nor genes) is highlighted as a C source while the autotrophic anammox process (hzsA genes) is highlighted as a C sink. Note: dissimilatory reduction of NO2− to NH4+ and N2O is not presented on this figure. Figure adapted from Throbäck et al. []
